Ipo7 (MGI:MGI:2152414)
GO-CAM causal activity model. Organism: Mus musculus.

Annotated activities:
- Ipo7 has histone binding [direct assay: PMID 11493596]
- Ipo7 acts causally upstream of or within innate immune response [mutant phenotype: PMID 19805818]
- Ipo7 acts causally upstream of or within protein import into nucleus [direct assay: PMID 11493596]
- Ipo7 has protein binding [physical interaction: PMID 10891500]
- Ipo7 has protein binding; input Rabl2; occurs in testis [physical interaction: PMID 23055941]